Ganglioside GalNAc-GD1a(NeuAc/NeuGc)(d18:0)
===========================================

SwissLipids class SLM:000758423.
Synonyms: N-acetyl-beta-D-galactosaminyl-(1->4)-[N-acetyl-alpha-neuraminosyl-(2->3)]-beta-D-galactosyl-(1->3)-N-acetyl-beta-D-galactosaminyl-(1->4)-[alpha-N-glycoloylneuraminosyl-(2->3)]-beta-D-galactosyl-(1->4)-beta-D-glucosyl-(1<->1')-ceramide(d18:0)(2-)
Parent class: N-acetyl-beta-D-galactosaminyl-(1->4)-[N-acetyl-alpha-neuraminosyl-(2->3)]-beta-D-galactosyl-(1->3)-N-acetyl-beta-D-galactosaminyl-(1->4)-[alpha-N-glycoloylneuraminosyl-(2->3)]-beta-D-galactosyl-(1->4)-beta-D-glucosyl-(11')-ceramide(2-)
Formula: C75H126N5O45R
SMILES: [C@@]1(O[C@H]2[C@H]([C@H](O[C@H]([C@@H]2O)O[C@@H]3[C@H](O[C@@H](OC[C@@H]([C@@H](CCCCCCCCCCCCCCC)O)NC(=O)*)[C@@H]([C@H]3O)O)CO)CO)O[C@H]4[C@@H]([C@H]([C@@H](O)[C@H](O4)CO)O[C@@H]5O[C@@H]([C@@H]([C@@H]([C@H]5O)O[C@]6(O[C@]([C@@H]([C@H](C6)O)NC(C)=O)([C@@H]([C@@H](CO)O)O)[H])C([O-])=O)O[C@H]7[C@@H]([C@H]([C@@H](O)[C@H](O7)CO)O)NC(C)=O)CO)NC(C)=O)(O[C@]([C@H](NC(=O)CO)[C@H](C1)O)([C@@H]([C@H](O)CO)O)[H])C([O-])=O
ChEBI: CHEBI:142015
Lipid structures in the class: 85